phosphonoformate cytidylyltransferase
Rhea reaction RHEA:49428

Enzyme classification: EC 2.7.7.93, phosphonoformate cytidylyltransferase
Equation: phosphonoformate + CTP = CMP-5'-phosphonoformate + diphosphate
Left side:
- phosphonoformate [phosphonoformate(2−)]: CHEBI:91254; formula CHO5P, charge -2; SMILES O=C([O-])P(=O)([O-])O
- CTP [CTP(4−)]: CHEBI:37563; formula C9H12N3O14P3, charge -4; SMILES Nc1ccn([C@@H]2O[C@H](COP(=O)([O-])OP(=O)([O-])OP(=O)([O-])[O-])[C@@H](O)[C@H]2O)c(=O)n1
Right side:
- CMP-5'-phosphonoformate [CMP-5'-phosphonoformate(3−)]: CHEBI:91255; formula C10H12N3O12P2, charge -3; SMILES Nc1ccn([C@@H]2O[C@H](COP(=O)([O-])OP(=O)([O-])C(=O)[O-])[C@@H](O)[C@H]2O)c(=O)n1
- diphosphate [diphosphate(3−)]: CHEBI:33019; formula HO7P2, charge -3; SMILES O=P([O-])([O-])OP(=O)([O-])O
Reaction SMILES (left to right): O=C([O-])P(=O)([O-])O.NC1=NC(=O)N([C@@H]2O[C@H](COP(=O)([O-])OP(=O)([O-])OP(=O)([O-])[O-])[C@@H](O)[C@H]2O)C=C1>>NC1=NC(=O)N([C@@H]2O[C@H](COP(=O)([O-])OP(=O)([O-])C(=O)[O-])[C@@H](O)[C@H]2O)C=C1.O=P([O-])([O-])OP(=O)([O-])O
Status: approved, chemically balanced.
Cross-references: MetaCyc RXN-10834; KEGG R08867

Enzymes curated in Swiss-Prot (1 proteins, 1 organisms):
- Streptomyces viridochromogenes (strain DSM 40736 / JCM 4977 / BCRC 1201 / Tue 494): phpF, Phosphonoformate cytidylyltransferase (Q5IW36; experimental; PMID:17632514)

Literature: PMID:17632514
